Automatic matches of the figure's words to Mus musculus gene names (unchecked): gs, Gs, Smad4

Caption: BMP signalling pathway. BMP binds to BMPR-I and BMPR-II to form a signall-transducing complex. BMPR-II phosphorylates the GS domain of BMPR-I. Subsequently, BMPR-I phosphorylates signal transduction proteins Smad 1, 5 or 8 (R-Smads). The phosphorylation of R-Smads is inhibited and modulated by inhibitory Smad 6 and 7 (I-Smads). R-Smads interact with Smad 4 (Co-Smad) to form a complex. The R-Smads/Co-Smad complex enters the nucleus and activates the transcription of BMP-response genes. HSPGs are found in the extracellular matrix or bound to the cell membrane. HSPGs are composed of HS chains attached to a protein core. HSPGs can bind and sequester BMPs
Paper: Cell biology of osteochondromas: Bone morphogenic protein signalling and heparan sulphates. Araceli Cuellar, et al. Int Orthop. 2013 Aug;37(8):1591-1596. PMC3728397, F1
Pathway figure: BMP signalling pathway
